Glycosylphosphatidylinositol-N-acetylglucosaminyltransferase complex
Organism: Schizosaccharomyces pombe 972h-
Complex Portal accession: CPX-10121

Monoglycosyltransferase complex that catalyses the transfer of N-acetylglucosamine from UDP-N-acetylglucosamine to the 6-position of phosphatidylinositol, the first, and committed, step of glycosylphosphatidylinositol (GPI) biosynthesis. GPI is a complex glycolipid with a core structure, phosphoethanolamine-6-mannose-alpha1,2-mannose-alpha1,6-mannose-alpha1,4-glucosamine-alpha1,6-inositol-phospholipid that functions as a membrane anchor for many cell surface proteins.

Gene Ontology: GPI anchor biosynthetic process (GO:0006506); phosphatidylinositol N-acetylglucosaminyltransferase activity (GO:0017176); endoplasmic reticulum membrane (GO:0005789); glycosylphosphatidylinositol-N-acetylglucosaminyltransferase (GPI-GnT) complex (GO:0000506)

Components:
1. SPAC227.19c (Uncharacterized protein C227.19c, UniProt C6Y4B7)
2. mug84 (Meiotically up-regulated gene 84 protein, UniProt O13904)
3. gpi1 (N-acetylglucosaminyl-phosphatidylinositol biosynthetic protein gpi1, UniProt O14357)
4. gpi2 (Phosphatidylinositol N-acetylglucosaminyltransferase GPI2 subunit, UniProt O59802)
5. gpi3 (Phosphatidylinositol N-acetylglucosaminyltransferase gpi3 subunit, UniProt P87172)
6. gpi15 (Phosphatidylinositol N-acetylglucosaminyltransferase subunit gpi15, UniProt Q9Y7L7)

EC: 2.4.1.198
Rhea reactions: RHEA:14789
Evidence: biological system reconstruction evidence based on inference from background scientific knowledge used in manual assertion (ECO:0005547)
References: PMID 26474840